Regulon: HrcA regulon
Species: Leuconostoc mesenteroides subsp. mesenteroides ATCC 8293
Database: RegPrecise 3
Biological process: Heat shock response
Effector: Heat shock
Regulator family: HrcA
Regulator locus tag: LEUM_1349
Regulog: HrcA - Lactobacillaceae
Regulator type: Transcription factor
Regulation mode: repressor
Size: 8 genes in 4 operons
Method: comparative genomics reconstruction; positions are relative to the first gene's start codon

Regulated operons:
- hrcA-grpE-dnaK-dnaJ. Sites: TTGGCACTCTTATAAAAAGAGTGCTAA at -110 (score 7.4); TTAGCAGTTAGATATAGTGAGTGCTAA at -41 (score 6.3). Genes: hrcA (LEUM_1349): Heat shock response transcriptional regulator HrcA, HrcA family; grpE (LEUM_1348): Heat shock protein GrpE; dnaK (LEUM_1347): Chaperone protein DnaK; dnaJ (LEUM_1346): Chaperone protein DnaJ.
- groS-groL. Site: TTAGCACTCACGTTTAAAGAGTGCTAA at -54 (score 7.5). Genes: groS (LEUM_1763): Heat shock protein 60 family co-chaperone GroES; groL (LEUM_1762): Heat shock protein 60 family chaperone GroEL.
- clpP. Site: TTAGCACTCTCGTCTCTAATGTGCTAA at -81 (score 6.4). Genes: clpP (LEUM_0396): ATP-dependent Clp protease proteolytic subunit (EC 3.4.21.92).
- clpL. Site: TTAGCACTCTACTTTAAAGAGTGCTAA at -151 (score 7.6). Genes: clpL (LEUM_0571): ATP-dependent Clp protease, ATP-binding subunit.
